MNXR167010: reaction in the MetaNetX namespace

Reaction: camalexin + oxidized [NADPH--hemoprotein reductase] + CO2 + 2 H2O = reduced [NADPH--hemoprotein reductase] + (R)-dihydrocamalexate + O2
Not balanced or not checked.

The same reaction in each source database:
- Rhea 34807: (R)-dihydrocamalexate + reduced [NADPH--hemoprotein reductase] + O2 = camalexin + oxidized [NADPH--hemoprotein reductase] + CO2 + 2 H2O
